Reaction: Alginate 5 units of D mannuronate completelly acetylated (MNXM1092550) [side 1] = Alginate 5 units of D mannuronate completelly acetylated (MNXM1092550) [side 2]
Mass and charge balanced. Transport between compartments.

The same reaction in each source database:
- BiGG: Alginate  5 units of  D mannuronate completelly acetylated [extracellular] = Alginate  5 units of  D mannuronate completelly acetylated [periplasm]
- BiGG: Alginate  5 units of  D mannuronate completelly acetylated [model boundary] = Alginate  5 units of  D mannuronate completelly acetylated [extracellular]

Names: Alginate secretion AlgE dependent; Alginate 5 units of D mannuronate completelly acetylated exchange

Source identifiers: BiGG ALGSex6, BiGG EX_algac__M_e
MetaNetX MNXR154582
